MNXR108703: 16alpha-hydroxyprogesterone hydro-lyase

Reaction: 16,17-didehydroprogesterone + H2O = 16alpha-hydroxyprogesterone
Mass and charge balanced.
EC numbers: 4.2.1.98 (16alpha-hydroxyprogesterone dehydratase)

The same reaction in each source database:
- KEGG R04166 (16alpha-hydroxyprogesterone hydro-lyase): 16alpha-Hydroxyprogesterone <=> 16-Dehydroprogesterone + H2O
- MetaCyc 4.2.1.98-RXN: 16-alpha-hydroxyprogesterone = H2O + 16-dehydroprogesterone
- Rhea 12584: 16alpha-hydroxyprogesterone = 16,17-didehydroprogesterone + H2O
- ModelSEED rxn02908 (16alpha-Hydroxyprogesterone hydro-lyase; 16alpha-dehydroxylase; 16alpha-hydroxyprogesterone dehydratase; 16alpha-hydroxyprogesterone dehydroxylase; 16alpha-hydroxyprogesterone hydro-lyase; 16alpha-hydroxyprogesterone hydro-lyase (16,17-didehydroprogesterone-forming); R04166; hydroxyprogesterone dehydroxylase): 16alpha-Hydroxyprogesterone = H2O + 16-Dehydroprogesterone
